# [histone H3]-dimethyl/trimethyl-L-lysine36 demethylase
KEGG ortholog K24444
Symbol: JMJ30
EC: 1.14.11.27, 1.14.11.-

## Functional classification
KEGG Orthology (KO) > Brite Hierarchies > Protein families: genetic information processing > Chromosome and associated proteins
Enzymes > 1. Oxidoreductases > 1.14  Acting on paired donors, with incorporation or reduction of molecular oxygen > 1.14.11  With 2-oxoglutarate as one donor, and incorporation of one atom of oxygen into each donor > 1.14.11.27  [histone H3]-dimethyl-L-lysine36 demethylase
Chromosome and associated proteins > Eukaryotic type > Histone modification proteins > Histone demethylases

## Genes in model organisms
Arabidopsis thaliana (thale cress): JMJD5
Oryza sativa japonica (Japanese rice): 4347435, 9269734

## Cross-references
GO: 0051864

## References
Lu SX et al. The Jumonji C domain-containing protein JMJ30 regulates period length in the Arabidopsis circadian clock. Plant Physiol 155:906-15 (2011) doi:10.1104/pp.110.167015
Yan Y et al. A MYB-domain protein EFM mediates flowering responses to environmental cues in Arabidopsis. Dev Cell 30:437-48 (2014) doi:10.1016/j.devcel.2014.07.004
